Regulator: ALDOB
Type: protein
Organism: Homo sapiens
Identifier: P05062
Protein name: Fructose-bisphosphate aldolase B

Targets:
ALDOB up-regulates the quantity of D-glyceraldehyde (small molecule) by chemical modification. PMID 10970798
ALDOB up-regulates the quantity of D-glyceraldehyde 3-phosphate(2-) (small molecule) by chemical modification. PMID 16051738
ALDOB up-regulates the quantity of glycerone phosphate(2-) (small molecule) by chemical modification. PMID 10970798, PMID 16051738
ALDOB down-regulates the quantity of beta-D-fructofuranose 1,6-bisphosphate(4-) (small molecule) by chemical modification. PMID 16051738
ALDOB down-regulates the quantity of beta-D-fructofuranose 1-phosphate(2-) (small molecule) by chemical modification. PMID 10970798